Palustradienol
KEGG compound C18219

## Properties
- Formula: C20H32O
- Exact mass: 288.2453
- Mol weight: 288.47

## Reactions
- Palustradiene <=> Palustradienol (R09108, EC 1.14.13.-)
- Palustradienol <=> Palustradienal (R09109, EC 1.14.13.-)

## Pathways
- Diterpenoid biosynthesis (map00904)
- Biosynthesis of secondary metabolites (map01110)

## Cross-references
- PubChem: 103061401
